MNXR138811: R total flux

Reaction: R group 6 Coenzyme A = Rtotalcoa c
Not balanced or not checked.

The same reaction in each source database:
- BiGG RTOT6_cho (R total flux): Rtotalcoa c = R group 6 Coenzyme A
